Curated chemical-gene interactions, Comparative Toxicogenomics Database
Organism: Clarias gariepinus

Interactions in context:
- [Hexachlorobenzene co-treated with Hexachlorocyclohexane co-treated with the compound co-treated with 2,4-dichlorophenol co-treated with 2,4,6-trichlorophenol] results in increased expression of CYP1A protein (PMID 16152969)

Compound: Polychlorinated Biphenyls (MeSH D011078)
